# interferon-induced helicase C domain-containing protein 1
KEGG ortholog K12647
Symbol: IFIH1, MDA5
EC: 5.6.2.6

Pathways
  RIG-I-like receptor signaling pathway (map04622)
  Hepatitis B (map05161)
  Measles (map05162)
  Influenza A (map05164)
  Herpes simplex virus 1 infection (map05168)
  Coronavirus disease - COVID-19 (map05171)

Diseases
  Aicardi-Goutieres syndrome (H00290)
  Type 1 diabetes mellitus (H00408)
  Singleton-Merten syndrome (H01571)
  Disorders of innate immunity (H02525)

Functional classification
  KEGG Orthology (KO) > Brite Hierarchies > Protein families: signaling and cellular processes > Pattern recognition receptors
  Enzymes > 5. Isomerases > 5.6  Isomerases altering macromolecular conformation > 5.6.2  Enzymes altering nucleic acid conformation > 5.6.2.6  RNA 3'-5' helicase
  Pattern recognition receptors > Cytoplasmic pattern recognition receptors > RIG-I-like receptors

Genes in model organisms
  Homo sapiens (human): IFIH1
  Mus musculus (house mouse): Ifih1
  Rattus norvegicus (rat): Ifih1
  Danio rerio (zebrafish): ifih1

Cross-references
  GO: 0034458

References
  Kang DC et al. mda-5: An interferon-inducible putative RNA helicase with double-stranded RNA-dependent ATPase activity and melanoma growth-suppressive properties. Proc Natl Acad Sci U S A 99:637-42 (2002) doi:10.1073/pnas.022637199
